(enterobacterial common antigen)x2 undecaprenyl-diphosphate (cpd15455) in ModelSEED biochemistry

formula C103H162N6O37P2, charge -4, mass 2136.0; SMILES CC(=O)N[C@@H]1[C@H](O[C@H]2[C@H](O)[C@@H](NC(C)=O)[C@@H](O[C@@H]3[C@@H](O)[C@@H](O[C@H]4[C@H](O)[C@H](NC(C)=O)[C@H](O[C@H]5[C@H](O)[C@@H](NC(C)=O)[C@@H](OP(=O)([O-])OP(=O)([O-])OC/C=C(/C)CC/C=C(/C)CC/C=C(/C)CC/C=C(/C)CC/C=C(/C)CC/C=C(/C)CC/C=C(/C)CC/C=C(/C)CC/C=C(\C)CC/C=C(\C)CCC=C(C)C)O[C@@H]5CO)O[C@@H]4C(=O)[O-])O[C@H](C)[C@@H]3NC(C)=O)O[C@@H]2CO)O[C@H](C(=O)[O-])[C@@H](O[C@H]2O[C@H](C)[C@H](NC(C)=O)[C@H](O)[C@H]2O)[C@@H]1O; InChIKey MZJZIKXMNHVIKT-RKYRIBGOSA-J

Synonyms: (enterobacterial common antigen)2 undecaprenyl-diphosphate

MetaCyc CPD0-2135; BiGG eca2und

Formed in:
- 2 Undecaprenyl-diphospho N-acetylglucosamine-N-acetylmannosaminuronate-N-acetamido-4,6-dideoxy-D-galactose <=> H+ + Bactoprenyl diphosphate + (enterobacterial common antigen)x2 undecaprenyl-diphosphate (rxn08408)
Consumed in:
- (enterobacterial common antigen)x2 undecaprenyl-diphosphate + Undecaprenyl-diphospho N-acetylglucosamine-N-acetylmannosaminuronate-N-acetamido-4,6-dideoxy-D-galactose <=> H+ + Bactoprenyl diphosphate + (enterobacterial common antigen)x3 undecaprenyl-diphosphate (rxn08409)